Relations of Homo sapiens TNKS1BP1 in PhosphoSitePlus, through Pathway Commons

TNKS1BP1 has its phosphorylation controlled by CDK2 [PMID 15302935, 16964243, 18187866, 18452278, 18669648, 18691976 and 34 more].